# probable coenzyme A transferase (PA5445); also called psecoA

Organism: Pseudomonas aeruginosa PAO1
Location: Cytoplasmic
General function: acetyl-CoA metabolic process
Specific function: catalytic activity

## Gene Ontology
Function: catalytic activity
Process: acetyl-CoA metabolic process